Disease: Lobomycosis
KEGG disease H01518
Also called: Lobo disease; Lacaziosis
Category: Fungal infectious disease

Lobomycosis, also known as Lobo disease or lacaziosis, is a chronic, granulomatous and cutaneous-subcutaneous infection that primarily occurs in tropical climates of Latin America. It is a zoonotic disease in humans and some species of dolphins. Main etiological agent is Lacazia loboi, a uncultivable dimorphic onygenale fungi.

Pathogens:
- Lacazia loboi

Classification:
- Human diseases in ICD-11 classification > 01 Certain infectious or parasitic diseases > Mycoses > 1F2B  Lobomycosis
- Genome-based classification of infectious diseases > Fungal infections (mycosis) > Infections caused by ascomycetes

Cross-references:
- ICD-11: 1F2B
- MeSH: D060368

References:
- Paniz-Mondolfi A et al. Lobomycosis: an emerging disease in humans and delphinidae. Mycoses 55:298-309 (2012) doi:10.1111/j.1439-0507.2012.02184.x
- Reif JS et al. Lobomycosis: risk of zoonotic transmission from dolphins to humans. Vector Borne Zoonotic Dis 13:689-93 (2013) doi:10.1089/vbz.2012.1280
